Kinetic measurements of one enzymatic reaction
Aeromonas hydrophila: beta-lactamase (EC 3.5.2.6), cphA (P26918). Source: Kinetic analysis of extension of substrate specificity with Xanthomonas maltophilia, Aeromonas hydrophila, and Bacillus cereus metallo-beta-lactamases (PMID 7695305).
  - forward direction; rate law Michaelis-Menten; recombinant; pH 6.5, 30 °C; Km(CGP-31608A) 5.5e-05 ± 5e-06 M, kcat 1.4 s^-1, kcat/Km(CGP-31608A) 2.5e+04 M^-1 s^-1
Bacillus cereus: beta-lactamase (EC 3.5.2.6).
  - forward direction; rate law Michaelis-Menten; recombinant; pH 6.5, 30 °C; kcat 2 s^-1, Km(CGP-31608A) 0.00016 ± 5e-06 M, kcat/Km(CGP-31608A) 1.25e+04 M^-1 s^-1
Stenotrophomonas maltophilia: beta-lactamase (EC 3.5.2.6).
  - forward direction; rate law Michaelis-Menten; pH 6.5, 30 °C; kcat 75 s^-1, Km(CGP-31608A) 0.00032 ± 1e-05 M, kcat/Km(CGP-31608A) 1.9e+05 M^-1 s^-1

Reaction: H2O + CGP-31608A <-> Substituted beta-amino acid (SABIO-RK)
MetaNetX Reaction: MNXR129520